A drug group

Class:
- Cardiovascular agent
- DG01575  Calcium channel blocker
- DG01496  Calcium channel L type blocker
- Metabolizing enzyme substrate
- DG01644  CYP2D6 substrate

Name of this drug group: Perhexiline
KEGG drug group DG00334

Members:
- D08340  Perhexiline (INN)
- D05442  Perhexiline maleate (USAN)

Comment:
- ATC code: C08EX02
